MNXR111376: 22alpha-hydroxy-5alpha-campestan-3-one,[reduced NADPH---hemoprotein reductase]:oxygen oxidoreductase (C-23-hydroxylating)

Reaction: [Reduced NADPH---hemoprotein reductase] + (22S,24R)-22-hydroxy-5alpha-ergostan-3-one + O2 = [Oxidized NADPH---hemoprotein reductase] + 3-Dehydro-6-deoxoteasterone + H2O
Not balanced or not checked.
Compounds:
- [Reduced NADPH---hemoprotein reductase] (MNXM728239; keggC:C03024)
- (22S,24R)-22-hydroxy-5alpha-ergostan-3-one (MNXM730419; chebi:59411), C28H48O2, charge 0, SMILES CC(C)[C@H](C)C[C@H](O)[C@@H](C)[C@H]1CC[C@H]2[C@@H]3CC[C@H]4CC(=O)CC[C@]4(C)[C@H]3CC[C@]12C
- O2 (MNXM735438; chebi:15379), O2, charge 0, SMILES O=O
- [Oxidized NADPH---hemoprotein reductase] (MNXM729103; keggC:C03161)
- 3-Dehydro-6-deoxoteasterone (MNXM732214; keggC:C15800), C28H48O3, charge 0, SMILES CC(C)[C@H](C)[C@@H](O)[C@H](O)[C@@H](C)[C@H]1CCC2[C@@H]3CC[C@H]4CC(=O)CC[C@]4(C)[C@H]3CC[C@@]21C
- H2O (WATER; mnx:WATER), H2O, charge 0, SMILES [H]O[H]
EC numbers: 1.14.14.147 (22alpha-hydroxysteroid 23-monooxygenase)

The same reaction in each source database:
- KEGG R07791 (22alpha-hydroxy-5alpha-campestan-3-one,[reduced NADPH---hemoprotein reductase]:oxygen oxidoreductase (C-23-hydroxylating)): 22alpha-Hydroxy-5alpha-campestan-3-one + [Reduced NADPH---hemoprotein reductase] + Oxygen <=> 3-Dehydro-6-deoxoteasterone + [Oxidized NADPH---hemoprotein reductase] + H2O
